di-homo-gamma-linolenate metabolites biosynthesis (MetaCyc pathway; reactions matched in BKMS-react)

- 15-hydroxyprostaglandin dehydrogenase (NADP+) (EC 1.1.1.197) [Homo sapiens CBR1; Mus musculus Cbr1]: (13E)-(15S)-11alpha,15-dihydroxy-9-oxoprost-13-enoate + NADP+ = (13E)-11alpha-hydroxy-9,15-dioxoprost-13-enoate + NADPH + H+
   note: natural substrates
   ids: KEGG R04552; MetaCyc 1.1.1.197-RXN; BRENDA BR33663,BS230460
- 13,14-dehydro-15-oxoprostaglandin 13-reductase (EC 1.3.1.48) [Homo sapiens PTGR1, PTGR2, PTGR3; Mus musculus Ptgr1, Ptgr2, Ptgr3]: 11alpha-hydroxy-9,15-dioxoprostanoate + NADP+ = (13E)-11alpha-hydroxy-9,15-dioxoprost-13-enoate + NADPH + H+
   note: natural substrates
   ids: MetaCyc RXN-23456; SABIO-RK 10983; BRENDA BR36830
- arachidonate 15-lipoxygenase (EC 1.13.11.33) [Homo sapiens ALOX12, ALOX15, ALOX15B; Mus musculus Alox12, Alox15]: di-homo-gamma-linolenate + dioxygen = 15(S)-HpETrE
   note: natural substrates
   ids: MetaCyc RXN-23442
- prostaglandin-endoperoxide synthase (EC 1.14.99.1) [Homo sapiens PTGS1, PTGS2; Mus musculus Ptgs1, Ptgs2]: di-homo-gamma-linolenate + dioxygen + reduced two electron carrier = prostaglandin H1 + H2O + oxidized electron carrier
   note: natural substrates, generic
   ids: MetaCyc RXN-23445
- phospholipid-hydroperoxide glutathione peroxidase (EC 1.11.1.12) [Homo sapiens GPX1, GPX2, GPX4, GSTA1, GSTA2; Mus musculus Gpx1, Gpx2, Gpx4, Gsta1, Gsta2; Arabidopsis thaliana GPX1, GPX6]: 15(S)-HpETrE + glutathione = 15(S)-HETrE + H2O + glutathione disulfide
   note: natural substrates
   ids: MetaCyc RXN-23443
- prostamide/prostaglandin F2alpha synthase (EC 1.11.1.20) [Homo sapiens PRXL2B; Mus musculus Prxl2b]: prostaglandin H1 + reduced thioredoxin = prostaglandin F1alpha + oxidized thioredoxin
   note: natural substrates, generic
   ids: MetaCyc RXN-23450
- no enzyme assigned: 13,14-dihydro-prostaglandin F1alpha + NADP+ = 15-dehydro-13,14-dihydro-prostaglandin F1alpha + NADPH + H+
   note: natural substrates
   ids: MetaCyc RXN-23453
- no enzyme assigned: 13,14-dihydro-prostaglandin E1 + NADP+ = 15-dehydro-13,14-dihydro-prostaglandin E1 + NADPH + H+
   note: natural substrates
   ids: MetaCyc RXN-23457
- phospholipase A2 (EC 3.1.1.4) [Homo sapiens ABHD3, PLA2G1B, PLA2G4A, PLA2G4B, PLA2G4C, PLA2G4D, PLA2G4E, PLA2G4F, PLA2G3, PLA2G5, PLA2G2A, PLA2G2D; Mus musculus Abhd3, Pla2g1b, Pla2g4a, Pla2g4b, Pla2g4c, Pla2g4d, Pla2g4e, Pla2g4f, Pla2g3, Pla2g5, Pla2g2a, Pla2g2c; Saccharomyces cerevisiae S288C LPL1; Escherichia coli K-12 pldA; Arabidopsis thaliana PLA2-ALPHA, PLA2-BETA, PLA2-GAMMA, PLA2-DELTA]: [glycerolipid]-di-homo-gamma-linolenate + H2O = di-homo-gamma-linolenate + glycerolipid + H+
   note: natural substrates
   ids: MetaCyc RXN-23521
- prostaglandin-E synthase (EC 5.3.99.3) [Homo sapiens PTGES2, PTGES, PTGES3; Mus musculus Ptges2, Ptges, Ptges3]: Prostaglandin H1 = Prostaglandin E1
   note: natural substrates
   ids: MetaCyc RXN-23454; BRENDA BS1133
- Prostaglandin-D synthase (EC 5.3.99.2) [Homo sapiens HPGDS, PTGDS; Mus musculus Hpgds, Ptgds]: prostaglandin H1 = prostaglandin D1
   note: natural substrates
   ids: MetaCyc RXN-23448
- thromboxane-A synthase (EC 5.3.99.5) [Homo sapiens CYP2S1, TBXAS1; Mus musculus Cyp2s1, Tbxas1]: prostaglandin H1 = thromboxane A1
   note: natural substrates
   ids: MetaCyc RXN-23459
- 15-hydroxyprostaglandin dehydrogenase (NAD+) (EC 1.1.1.141) [Homo sapiens HPGD; Mus musculus Hpgd]: prostaglandin F1alpha + NAD+ = 15-dehydro-prostaglandin F1alpha + NADH + H+
   note: natural substrates
   ids: MetaCyc RXN-23451
- 13,14-dehydro-15-oxoprostaglandin 13-reductase (EC 1.3.1.48) [Homo sapiens PTGR1, PTGR2, PTGR3; Mus musculus Ptgr1, Ptgr2, Ptgr3]: 15-dehydro-13,14-dihydro-prostaglandin F1alpha + NADP+ = 15-dehydro-prostaglandin F1alpha + NADPH + H+
   note: natural substrates
   ids: MetaCyc RXN-23452
- no enzyme assigned: prostaglandin D1 = 15-dehydro-13,14-dihydro-prostaglandin E1
   note: natural substrates
   ids: MetaCyc RXN-23449
- no enzyme assigned: thromboxane A1 + H2O = thromboxane B1
   note: natural substrates
   ids: MetaCyc RXN-23458
Gene names in square brackets are Swiss-Prot proteins with that EC number.